Text mining of the figure suggests these Homo sapiens genes: CASP12, TNF, CASP7, CASP8, MAPK9, CASP6, CASP14, CASP4, MAPK14, CASP9, CASP3, MAPK8, MAPK11, MAPK1, MAPK3, CASP10, CASP1, SOD1, SOD2, MAPK13, SOD3, MAPK10, MAPK12, CASP2, IL1B, TSPAN33, CASP5

Caption: Chemical structure of bilobalide and experimental protocol. (A) Rat MCAO/R and in vitro OGD/R model of cerebral ischemia and reperfusion injury. Bilobalide (2.5, 5, and 10 mg/kg) was administered via a single intraperitoneal injection 60 min prior to surgery in the rat model. In the cell model, cortical neurons were previously cultured in bilobalide (50, 100 μM) for 12 h by dissolving bilobalide in serum-free DMEM. (B) Experimental protocol; neuroprotective effects of bilobalide on cerebral ischemia and reperfusion injury are associated with pro-inflammatory mediator production and MAPK signaling pathway. (C) Chemical structure of bilobalide. BB, bilobalide; MCAO/R, middle cerebral artery occlusion and reperfusion; MDA, malondialdehyde; OGD/R, oxygen-glucose deprivation and reoxygenation; SOD, superoxide dismutase; TTC, 2,3,5-triphenyltetrazolium chloride.
Paper: Neuroprotective effects of bilobalide on cerebral ischemia and reperfusion injury are associated with inhibition of pro-inflammatory mediator production and down-regulation of JNK1/2 and p38 MAPK activation. Mingjin Jiang, et al. J Neuroinflammation. 2014;11:167. PMC4189683, Figure 1
Pathway figure: Chemical structure of bilobalide and experimental protocol
